Ortholog: AN1-type zinc finger protein 4
KEGG ortholog K12163
Symbol: ZFAND4, ANUBL1

Functional classification:
* KEGG Orthology (KO) > Brite Hierarchies > Protein families: genetic information processing > Ubiquitin system
* KEGG Orthology (KO) > Brite Hierarchies > Protein families: signaling and cellular processes > Domain-containing proteins not elsewhere classified
* Ubiquitin system > Ubiquitins and ubiquitin-like proteins > Ubiquitin-like proteins (UBLs)
* Domain-containing proteins not elsewhere classified > Zinc finger domain-containing proteins > AN1-type zinc finger domain-containing proteins

Genes in model organisms:
* Homo sapiens (human): ZFAND4
* Mus musculus (house mouse): Zfand4
* Rattus norvegicus (rat): Zfand4
* Danio rerio (zebrafish): zfand4

References:
* Vij S and Tyagi AK. A20/AN1 zinc-finger domain-containing proteins in plants and animals represent common elements in stress response. Funct Integr Genomics 8:301-7 (2008) doi:10.1007/s10142-008-0078-7
* Tang L et al. MicroRNA-182 inhibits proliferation through targeting oncogenic ANUBL1 in gastric cancer. Oncol Rep 33:1707-16 (2015) doi:10.3892/or.2015.3798
